EC 4.1.2.42: D-threonine aldolase (BRENDA) (part 1 of 2)
Reaction: D-allothreonine = glycine + acetaldehyde
Class: Lyases > Carbon-carbon lyases > Aldehyde-lyases
Synonyms: D-TA, D-threonine aldolase, DTA, low specificity D-TA, low specificity D-threonine aldolase
BRENDA pathways: threonine metabolism
KEGG pathways: Biosynthesis of secondary metabolites; Glycine, serine and threonine metabolism; Microbial metabolism in diverse environments
MetaCyc pathways: L-threonine degradation IV; glycine biosynthesis IV

Protein in Arthrobacter sp.: DK-38 [Liu 1999, Liu 2000b]; studied in [Paiardini 2003, Kataoka 1997]; O82872 [Liu 1998, Goldberg 2015]
Reaction and mechanism in Arthrobacter sp.: D-threonine = glycine + acetaldehyde (mechanism) [Paiardini 2003]
Natural substrates and products in Arthrobacter sp.: D-threonine <=> glycine + acetaldehyde [Liu 2000b]
Substrates and products in Arthrobacter sp.: D-threonine -> glycine + acetaldehyde (stereospecific for D-beta-hydroxyamino acids) [Paiardini 2003]; D-threonine -> glycine + acetaldehyde [Liu 2000b]; D-allo-threonine <=> glycine + acetaldehyde [Kataoka 1997, Liu 1998]; D-beta-3,4-dihydroxyphenylserine -> ? [Kataoka 1997]; D-beta-3,4-methylenedioxyphenylserine -> ? [Kataoka 1997]; D-beta-hydroxy-alpha-aminovaleric acid -> glycine + propionaldehyde [Kataoka 1997]; D-beta-phenylserine -> glycine + benzaldehyde [Kataoka 1997]; D-threonine <=> glycine + acetaldehyde [Kataoka 1997, Liu 1998]; glycine + acetaldehyde <=> D-threonine + D-allo-threonine [Kataoka 1997, Liu 1998]; DL-erythro-beta-(3,4-methylenedioxyphenylserine) <=> ? [Liu 1998]; DL-erythro-phenylserine <=> glycine + benzaldehyde [Liu 1998]; DL-threo-beta-(3,4-dihydroxyphenylserine) <=> ? [Liu 1998]; DL-threo-beta-(3,4-methylenedioxyphenylserine) <=> ? [Liu 1998]; DL-threo-phenylserine <=> glycine + benzaldehyde [Liu 1998]; glycine + pyridine-4-carboxaldehyde -> (2R,3S)-2-amino-3-hydroxy-3-(pyridin-4-yl)-propanoic acid [Goldberg 2015]
Cofactors in Arthrobacter sp.: pyridoxal 5'-phosphate (Lys59 forms a Schiff base with pyridoxal phosphate) [Paiardini 2003]; pyridoxal 5'-phosphate [Liu 2000b]; pyridoxal 5'-phosphate (required) [Kataoka 1997]; pyridoxal 5'-phosphate (binds 1 mol of pyridoxal 5'-phosphate per mol of subunit, Lys59 is the cofactor binding site) [Liu 1998]; pyridoxal 5'-phosphate (rrequired) [Goldberg 2015]
Metals and ions in Arthrobacter sp.: Co2+ (requirement for a divalent cation) [Liu 2000b]; Mg2+ (requirement for a divalent cation) [Liu 2000b]; Mn2+ (requirement for a divalent cation, binds 1 mol Mn2+ per mol of subunit) [Liu 2000b]; Co2+ (divalent cation required: Co2+, Ni2+, Mg2+ or Mn2+) [Kataoka 1997]; Mg2+ (divalent cation required: Co2+, Ni2+, Mg2+ or Mn2+) [Kataoka 1997]; Mn2+ (divalent cation required: Co2+, Ni2+, Mg2+ or Mn2+) [Kataoka 1997]; Ni2+ (divalent cation required: Co2+, Ni2+, Mg2+ or Mn2+) [Kataoka 1997]; Mn2+ (activates, can bind 1 mol of Mn2+ per mol of subunit) [Liu 1998]; MnCl2 (rrequired for condensation reaction) [Goldberg 2015]
Inhibitors (-) in Arthrobacter sp.: enzyme completely loses activity in absence of either pyridoxal 5'-phosphate or divalent cations [Kataoka 1997]
KM in Arthrobacter sp.: 4.4 mM for D-allo-threonine [Liu 2000b]; 8.4 mM for D-threonine [Liu 2000b]; 3.81 mM for D-threonine [Kataoka 1997]; 14 mM for D-allo-threonine [Kataoka 1997]; 1.2 mM for DL-threo-beta-(3,4-dihydroxyphenylserine) (pH 8.0, 30°C, with Mn2+) [Liu 1998]; 1.4 mM for DL-threo-beta-(3,4-dihydroxyphenylserine) (pH 8.0, 30°C, without Mn2+) [Liu 1998]; 1.8 mM for DL-threo-beta-(3,4-methylenedioxyphenylserine) (pH 8.0, 30°C, with Mn2+) [Liu 1998]; 1.8 mM for DL-threo-beta-(3,4-methylenedioxyphenylserine) (pH 8.0, 30°C, without Mn2+) [Liu 1998]; 2 mM for DL-erythro-beta-(3,4-methylenedioxyphenylserine) (pH 8.0, 30°C, without Mn2+) [Liu 1998]; 2.5 mM for DL-erythro-beta-(3,4-methylenedioxyphenylserine) (pH 8.0, 30°C, with Mn2+) [Liu 1998]; 4.3 mM for D-allo-threonine (pH 8.0, 30°C, without Mn2+) [Liu 1998]; 4.4 mM for D-allo-threonine (pH 8.0, 30°C, with Mn2+) [Liu 1998]; 4.9 mM for DL-erythro-phenylserine (pH 8.0, 30°C, without Mn2+) [Liu 1998]; 5.3 mM for DL-erythro-phenylserine (pH 8.0, 30°C, with Mn2+) [Liu 1998]; 5.4 mM for DL-threo-phenylserine (pH 8.0, 30°C, with Mn2+) [Liu 1998]; 5.9 mM for DL-threo-phenylserine (pH 8.0, 30°C, without Mn2+) [Liu 1998]; 8.4 mM for D-threonine (pH 8.0, 30°C, with Mn2+) [Liu 1998]; 8.8 mM for D-threonine (pH 8.0, 30°C, without Mn2+) [Liu 1998]
Specific activity in Arthrobacter sp.: 35.7 µmol/min/mg [Liu 1998]
Subunits in Arthrobacter sp.: monomer (1 * 40000) [Liu 2000b]; monomer (1 * 51000) [Kataoka 1997]; x * 40000, SDS-PAGE [Liu 1998]; monomer [Goldberg 2015]
Molecular weight in Arthrobacter sp.: 40000 Da (1 * 40000) [Liu 2000b]; 51000 Da [Liu 2000b, Kataoka 1997]; 40000 Da (x * 40000, SDS-PAGE) [Liu 1998]; 42000 Da (SDS-PAGE) [Goldberg 2015]
pH optimum in Arthrobacter sp.: 8-9 [Liu 2000b]
Temperature optimum in Arthrobacter sp.: 65 °C [Liu 2000b]
Thermal stability in Arthrobacter sp.: 50 °C (100% activity after 15 min) [Liu 2000b]
Stability in Arthrobacter sp.: divalent transition metal cations (cobalt and nickel) improve the stability significantly. Ni2+ is the best and retains almost all activity on storage at 4 °C for a week. Although MnCl2 was required to catalyze the condensation [Goldberg 2015]
Storage in Arthrobacter sp.: 4°C, enzyme solution prepared by lysing the cells loses about 55% of its initial activity after 1 week of storage [Goldberg 2015]
Cloning in Arthrobacter sp.: expression in Escherichia coli [Liu 1998]; overexpression in Escherichia coli [Goldberg 2015]
Purification in Arthrobacter sp.: recombinant [Liu 1998]
Application in Arthrobacter sp.: medicine (low-specificity threonine aldolase can be used in production of L-threo-3-[4-(methylthio)phenylserine], an intermediate for synthesis of antibiotics florfenicol and thiamphenicol) [Liu 1999]; pharmacology (efficient, environmentally friendly process for the production of (2R,3S)-2-amino-3-hydroxy-3-(pyridin-4-yl)-propanoic acid by a recombinant D-threonine aldolase catalyzed aldol addition of glycine and pyridine 4-carboxaldehyde. (2R,3S)-2-amino-3-hydroxy-3-(pyridin-4-yl)-propanoic acid, is a key intermediate in the synthesis of the (2R,3S)-2-amino-3-hydroxy-3-(pyridin-4-yl)-1-(pyrrolidin-1-yl)propan-1-one, a developmental drug candidate. The aldol addition product directly crystallizes out from the reaction mixture in high purity and high diastereo- and enantioselectivity, contributing to high yield and allowing easy isolation, processing, and downstream utilization) [Goldberg 2015]; synthesis (efficient, environmentally friendly process for the production of (2R,3S)-2-amino-3-hydroxy-3-(pyridin-4-yl)-propanoic acid by a recombinant D-threonine aldolase catalyzed aldol addition of glycine and pyridine 4-carboxaldehyde. (2R,3S)-2-amino-3-hydroxy-3-(pyridin-4-yl)-propanoic acid, is a key intermediate in the synthesis of the (2R,3S)-2-amino-3-hydroxy-3-(pyridin-4-yl)-1-(pyrrolidin-1-yl)propan-1-one, a developmental drug candidate. The aldol addition product directly crystallizes out from the reaction mixture in high purity and high diastereo- and enantioselectivity, contributing to high yield and allowing easy isolation, processing, and downstream utilization) [Goldberg 2015]
Names used in Arthrobacter sp.: D-TA [Paiardini 2003]; D-threonine aldolase [Paiardini 2003]; low specificity D-TA (acts on the D-isomer) [Liu 2000b]; low specificity D-threonine aldolase [Liu 1998]; ARDTA [Goldberg 2015]

Protein in Achromobacter xylosoxidans: studied in [Liu 2000a, Steinreiber 2006]; Q9RBG6 [Goldberg 2015]; A0A0J9X243 (IFO 12669) [Uhl 2015]
Natural substrates and products in Achromobacter xylosoxidans: D-threonine <=> glycine + acetaldehyde [Liu 2000a]
Substrates and products in Achromobacter xylosoxidans: D-threonine -> glycine + acetaldehyde [Liu 2000a, Uhl 2015]; 2-bromobenzaldehyde + glycine -> D-2-bromophenylserine (analytical yield: 6%, de: 35%, conditions: 1 ml solution containing glycine (1 M), benzaldehyde (or its derivate) (100 mM), pyridoxal 5'-phosphate (50 mM), MnCl2 (50 mM), and D-threonine aldolase (23 U) at 5°C, 4 h, ee >99% (D) for all reactions) [Steinreiber 2006]; 2-chlorobenzaldehyde + glycine -> D-2-chlorophenylserine (analytical yield: 27%, de: 67%, conditions: 1 ml solution containing glycine (1 M), benzaldehyde (or its derivate) (100 mM), pyridoxal 5'-phosphate (50 mM), MnCl2 (50 mM), and D-threonine aldolase (23 U) at 5°C, 4 h, ee >99% (D) for all reactions) [Steinreiber 2006]; 2-fluorobenzaldehyde + glycine -> D-2-fluorophenylserine (analytical yield: 68%, de: 95%, conditions: 1 ml solution containing glycine (1 M), benzaldehyde (or its derivate) (100 mM), pyridoxal 5'-phosphate (50 mM), MnCl2 (50 mM), and D-threonine aldolase (23 U) at 5°C, 4 h, ee >99% (D) for all reactions) [Steinreiber 2006]; 2-nitrobenzaldehyde + glycine -> D-2-nitrophenylserine (analytical yield: 18%, de: 65%, conditions: 1 ml solution containing glycine (1 M), benzaldehyde (or its derivate) (100 mM), pyridoxal 5'-phosphate (50 mM), MnCl2 (50 mM), and D-threonine aldolase (23 U) at 5°C, 4 h, ee >99% (D) for all reactions) [Steinreiber 2006]; 3,4-methylenedioxybenzaldehyde + glycine -> D-3,4-methylenedioxyphenylserine (analytical yield: 16%, de: 46%, conditions: 1 ml solution containing glycine (1 M), benzaldehyde (or its derivate) (100 mM), pyridoxal 5'-phosphate (50 mM), MnCl2 (50 mM), and D-threonine aldolase (23 U) at 5°C, 4 h, ee >99% (D) for all reactions) [Steinreiber 2006]; 3-bromobenzaldehyde + glycine -> D-3-bromophenylserine (analytical yield: 43%, de: 71%, conditions: 1 ml solution containing glycine (1 M), benzaldehyde (or its derivate) (100 mM), pyridoxal 5'-phosphate (50 mM), MnCl2 (50 mM), and D-threonine aldolase (23 U) at 5°C, 4 h, ee >99% (D) for all reactions) [Steinreiber 2006]; 3-chlorobenzaldehyde + glycine -> D-3-chlorophenylserine (analytical yield: 60%, de: 85%, conditions: 1 ml solution containing glycine (1 M), benzaldehyde (or its derivate) (100 mM), pyridoxal 5'-phosphate (50 mM), MnCl2 (50 mM), and D-threonine aldolase (23 U) at 5°C, 4 h, ee >99% (D) for all reactions) [Steinreiber 2006]; 3-fluorobenzaldehyde + glycine -> D-3-fluorophenylserine (analytical yield: 54%, de: 81%, conditions: 1 ml solution containing glycine (1 M), benzaldehyde (or its derivate) (100 mM), pyridoxal 5'-phosphate (50 mM), MnCl2 (50 mM), and D-threonine aldolase (23 U) at 5°C, 4 h, ee >99% (D) for all reactions) [Steinreiber 2006]
Substrates and products in Achromobacter xylosoxidans: 3-hydroxybenzaldehyde + glycine -> D-3-hydroxyphenylserine (analytical yield: 76%, de: 86%, conditions: 1 ml solution containing glycine (1 M), benzaldehyde (or its derivate) (100 mM), pyridoxal 5'-phosphate (50 mM), MnCl2 (50 mM), and D-threonine aldolase (23 U) at 5°C, 4 h, ee >99% (D) for all reactions) [Steinreiber 2006]; 3-nitrobenzaldehyde + glycine -> D-3-nitrophenylserine (analytical yield: 90%, de: 80%, conditions: 1 ml solution containing glycine (1 M), benzaldehyde (or its derivate) (100 mM), pyridoxal 5'-phosphate (50 mM), MnCl2 (50 mM), and D-threonine aldolase (23 U) at 5°C, 4 h, ee >99% (D) for all reactions) [Steinreiber 2006]; 4-(methylsulfonyl)benzaldehyde + glycine -> D-3-(4-methylsulfonylphenyl)serine (analytical yield: 63%, de: 99%, conditions: 1 ml solution containing glycine (1 M), benzaldehyde (or its derivate) (100 mM), pyridoxal 5'-phosphate (50 mM), MnCl2 (50 mM), and D-threonine aldolase (23 U) at 5°C, 4 h, ee >99% (D) for all reactions) [Steinreiber 2006]; 4-bromobenzaldehyde + glycine -> D-4-bromophenylserine (analytical yield: 12%, de: 74%, conditions: 1 ml solution containing glycine (1 M), benzaldehyde (or its derivate) (100 mM), pyridoxal 5'-phosphate (50 mM), MnCl2 (50 mM), and D-threonine aldolase (23 U) at 5°C, 4 h, ee >99% (D) for all reactions) [Steinreiber 2006]; 4-chlorobenzaldehyde + glycine -> D-4-chlorophenylserine (analytical yield: 26%, de: 86%, conditions: 1 ml solution containing glycine (1 M), benzaldehyde (or its derivate) (100 mM), pyridoxal 5'-phosphate (50 mM), MnCl2 (50 mM), and D-threonine aldolase (23 U) at 5°C, 4 h, ee >99% (D) for all reactions) [Steinreiber 2006]; 4-fluorobenzaldehyde + glycine -> D-4-fluorophenylserine (analytical yield: 42%, de: 91%, conditions: 1 ml solution containing glycine (1 M), benzaldehyde (or its derivate) (100 mM), pyridoxal 5'-phosphate (50 mM), MnCl2 (50 mM), and D-threonine aldolase (23 U) at 5°C, 4 h, ee >99% (D) for all reactions) [Steinreiber 2006]; 4-formylbenzenesulfonamide + glycine -> D-2-amino-3-hydroxy-3-(4-sulfamoylphenyl)-propanoic acid (analytical yield: 53%, de: above 90%, conditions: 1 ml solution containing glycine (1 M), benzaldehyde (or its derivate) (100 mM), pyridoxal 5'-phosphate (50 mM), MnCl2 (50 mM), and D-threonine aldolase (23 U) at 5°C, 4 h, ee >99% (D) for all reactions) [Steinreiber 2006]; 4-hydroxybenzaldehyde + glycine -> D-4-hydroxyphenylserine (analytical yield: 15%, de: 70%, conditions: 1 ml solution containing glycine (1 M), benzaldehyde (or its derivate) (100 mM), pyridoxal 5'-phosphate (50 mM), MnCl2 (50 mM), and D-threonine aldolase (23 U) at 5°C, 4 h, ee >99% (D) for all reactions) [Steinreiber 2006]
Substrates and products in Achromobacter xylosoxidans: 4-nitrobenzaldehyde + glycine -> D-4-nitrophenylserine (analytical yield: 31%, de: 75%, conditions: 1 ml solution containing glycine (1 M), benzaldehyde (or its derivate) (100 mM), pyridoxal 5'-phosphate (50 mM), MnCl2 (50 mM), and D-threonine aldolase (23 U) at 5°C, 4 h, ee >99% (D) for all reactions) [Steinreiber 2006]; benzaldehyde + glycine -> D-phenylserine (analytical yield: 79%, de: 98%, conditions: 1 ml solution containing glycine (1 M), benzaldehyde (or its derivate) (100 mM), pyridoxal 5'-phosphate (50 mM), MnCl2 (50 mM), and D-threonine aldolase (23 U) at 5°C, 4 h, ee >99% (D) for all reactions) [Steinreiber 2006]; a high excess of glycine shifts the equilibrium toward the phenylserine side and thus 10 equiv of glycine is utilized (1 M glycine, 100 mM benzaldehyde) throughout the entire study [Steinreiber 2006]; in a systematic study, 21 ring-substituted benzaldehydes are reacted with glycine under catalysis with a L-threonine aldolase (LTA) from Pseudomonas putida and a D-threonine aldolase (DTA) from Alcaligenes xylosoxidans to form the corresponding beta-hydroxy-alpha-amino acids [Steinreiber 2006]; glycine + pyridine-4-carboxaldehyde -> (2R,3S)-2-amino-3-hydroxy-3-(pyridin-4-yl)-propanoic acid [Goldberg 2015]
Cofactors in Achromobacter xylosoxidans: pyridoxal 5'-phosphate (dependent) [Liu 2000a]; pyridoxal 5'-phosphate [Steinreiber 2006]; pyridoxal 5'-phosphate (rrequired) [Goldberg 2015]; pyridoxal 5'-phosphate (pyridoxal 5'-phosphate dependent enzyme. The metal binding siteis close to the pyridoxal 5'-phosphate cofactor in the active site of the enzyme. Metal ion assisted pyridoxal 5'-phosphate-dependent mechanism) [Uhl 2015]
Metals and ions in Achromobacter xylosoxidans: MnCl2 [Steinreiber 2006]; MnCl2 (rrequired for condensation reaction) [Goldberg 2015]; Mn2+ (the role of the essential metal (manganese) ion is most likely to activate the beta-hydroxy group of the substrate for deprotonation by His193) [Uhl 2015]
Specific activity in Achromobacter xylosoxidans: 38.6 µmol/min/mg [Liu 2000a]
Function in Achromobacter xylosoxidans: physiological function (the enzyme plays a major role in degradation of D-threonine) [Uhl 2015]
Subunits in Achromobacter xylosoxidans: monomer [Goldberg 2015]
Molecular weight in Achromobacter xylosoxidans: 42000 Da (SDS-PAGE) [Goldberg 2015]
pH optimum in Achromobacter xylosoxidans: 8 (assay at) [Steinreiber 2006]
pH range in Achromobacter xylosoxidans: 6.5-9.5 (D-threonine aldolase shows little activity at pH 6.0. However, by increasing the pH to 9.5 the analytical yield of D-phenylserine is doubled retaining high diastereoselectivity as compared to pH 8.0) [Steinreiber 2006]
Temperature optimum in Achromobacter xylosoxidans: 5 °C [Steinreiber 2006]
Temperature range in Achromobacter xylosoxidans: for the synthesis of D-phenylserine employing D-threonine aldolase, the rate of the aldol reaction is studied from 5 to 40°C. Lowering the temperature to 5°C results in an increase of diastereoselectivity (up to 98%) as well as in a higher analytical yield (79%) after 4 h [Steinreiber 2006]
Stability in Achromobacter xylosoxidans: divalent transition metal cations (cobalt and nickel) improve the stability significantly. Ni2+ is the best and retains almost all activity on storage at 4 °C for a week. Although MnCl2 was required to catalyze the condensation [Goldberg 2015]
Storage in Achromobacter xylosoxidans: 4°C, enzyme solution prepared by lysing the cells loses about 55% of its initial activity after 1 week of storage [Goldberg 2015]
Crystal structure in Achromobacter xylosoxidans: determination of the crystal structure at 1.5 A resolution [Uhl 2015]
Cloning in Achromobacter xylosoxidans: cloned in Escherichia coli [Steinreiber 2006]; overexpression in Escherichia coli [Goldberg 2015]; expression in Escherichia coli BL21 Star (DE3) cells [Uhl 2015]
Purification in Achromobacter xylosoxidans: homogeneity [Liu 2000a]
Application in Achromobacter xylosoxidans: medicine (efficient biocatalyst for resolution of L-X-3,4-methylenedioxyphenylserine, an intermediate for production of a therapeutic drug for Parkinson's disease) [Liu 2000a]; pharmacology (efficient, environmentally friendly process for the production of (2R,3S)-2-amino-3-hydroxy-3-(pyridin-4-yl)-propanoic acid by a recombinant D-threonine aldolase catalyzed aldol addition of glycine and pyridine 4-carboxaldehyde. (2R,3S)-2-amino-3-hydroxy-3-(pyridin-4-yl)-propanoic acid, is a key intermediate in the synthesis of the (2R,3S)-2-amino-3-hydroxy-3-(pyridin-4-yl)-1-(pyrrolidin-1-yl)propan-1-one, a developmental drug candidate. The aldol addition product directly crystallizes out from the reaction mixture in high purity and high diastereo- and enantioselectivity, contributing to high yield and allowing easy isolation, processing, and downstream utilization) [Goldberg 2015]; synthesis (efficient, environmentally friendly process for the production of (2R,3S)-2-amino-3-hydroxy-3-(pyridin-4-yl)-propanoic acid by a recombinant D-threonine aldolase catalyzed aldol addition of glycine and pyridine 4-carboxaldehyde. (2R,3S)-2-amino-3-hydroxy-3-(pyridin-4-yl)-propanoic acid, is a key intermediate in the synthesis of the (2R,3S)-2-amino-3-hydroxy-3-(pyridin-4-yl)-1-(pyrrolidin-1-yl)propan-1-one, a developmental drug candidate. The aldol addition product directly crystallizes out from the reaction mixture in high purity and high diastereo- and enantioselectivity, contributing to high yield and allowing easy isolation, processing, and downstream utilization) [Goldberg 2015]; pharmacology (the enzyme has a considerable potential in biocatalysis for the stereospecific synthesis of various beta-hydroxy amino acids, which are valuable building blocks for the production of pharmaceuticals) [Uhl 2015]; synthesis (the enzyme has a considerable potential in biocatalysis for the stereospecific synthesis of various beta-hydroxy amino acids, which are valuable building blocks for the production of pharmaceuticals) [Uhl 2015]
Names used in Achromobacter xylosoxidans: low specificity D-TA (acts on the D-isomer) [Liu 2000a]; D-threonine aldolase [Steinreiber 2006]; DTA [Steinreiber 2006]; AXDTA [Goldberg 2015]

Protein in Delftia sp.: A0A031HCH9 [Chen 2017]
Substrates and products in Delftia sp.: D-allo-threonine -> glycine + acetaldehyde [Chen 2017]; D-threonine <=> glycine + acetaldehyde [Chen 2017]; glycine + 2-chlorobenzaldehyde <=> D-3-(2-chlorophenyl)serine (the reaction conversion and the diastereomeric excess of the 2-substituted substrates decrease in the order of F, H, Cl, Br) [Chen 2017]; glycine + 2-fluorobenzaldehyde <=> D-3-(2-fluorophenyl)serine (the reaction conversion and the diastereomeric excess of the 2-substituted substrates decrease in the order of F, H, Cl, Br) [Chen 2017]; glycine + 2-nitrobenzaldehyde <=> D-3-(2-nitrophenyl)serine (the reaction conversion and the diastereomeric excess of the 2-substituted substrates decrease in the order of F, H, Cl, Br) [Chen 2017]; glycine + 3-chlorobenzaldehyde <=> D-3-(3-chlorophenyl)serine [Chen 2017]; glycine + 3-fluorobenzaldehyde <=> D-3-(3-fluorophenyl)serine [Chen 2017]; glycine + 3-nitrobenzaldehyde <=> D-3-(3-nitrophenyl)serine [Chen 2017]; glycine + 4-(methylsulfonyl)benzaldehyde <=> D-3-(4-methylsulfonylphenyl)serine [Chen 2017]; glycine + 4-fluorobenzaldehyde <=> D-3-(4-fluorophenyl)serine [Chen 2017]; glycine + 4-nitrobenzaldehyde <=> D-3-(4-nitrophenyl)serine [Chen 2017]; glycine + acetaldehyde <=> D-allothreonine [Chen 2017]; glycine + acetaldehyde <=> D-threonine [Chen 2017]; glycine + benzaldehyde <=> (2R,3S)-2-amino-3-hydroxy-3-phenylpropanoic acid + (2R,3R)-2-amino-3-hydroxy-3-phenylpropanoic acid (the erythro isomer is obtained as the major product when the temperature is above 15°C, and lowering the temperature result in an increase in threo isomer.Water-miscible organic solvents exert limited effect on the conversion, but greatly enhance the diastereomeric excess of the product, with 10% CH3CN giving the highest diastereomeric excess. For other organic solvents (THF, ethyl acetate, 2-methoxy-2-methylpropan, 1,4-dioxane, dichloromethane and toluene), lower stereoselectivity at the beta-carbon is observed) [Chen 2017]; the enzyme shows high activity toward aromatic aldehydes with electron-withdrawing substituents. The substrate profiling indicates that the enzyme accepts a wider range of acceptor substrates and is more active toward aromatic aldehydes bearing electron-withdrawing groups than those with electron-donating substituents. Molecular docking studies suggest that the substituent on the benzene ring of the substrate is critical in determining the enzyme activity and stereoselectivity by affecting the interaction between the beta-OH-group of the substrate and the manganese ion [Chen 2017]
Cofactors in Delftia sp.: pyridoxal 5'-phosphate (dependent on) [Chen 2017]
Metals and ions in Delftia sp.: MnCl2 (metal ion-free enzyme solution shows no activity. Metal ions are required for the reaction. The highest activity is recovered with Mn2+) [Chen 2017]
KM in Delftia sp.: 0.35 mM for D-allo-threonine (pH 6.0, 50°C) [Chen 2017]; 0.83 mM for D-threonine (pH 6.0, 50°C) [Chen 2017]
kcat in Delftia sp.: 0.25 s-1 for D-allo-threonine (pH 6.0, 50°C) [Chen 2017]; 0.39 s-1 for D-threonine (pH 6.0, 50°C) [Chen 2017]
kcat/KM in Delftia sp.: 0.47 mM-1 s-1 for D-threonine (pH 6.0, 50°C) [Chen 2017]; 0.71 mM-1 s-1 for D-allo-threonine (pH 6.0, 50°C) [Chen 2017]
Specific activity in Delftia sp.: 21.3 µmol/min/mg (pH 6.0, 50°C) [Chen 2017]
Subunits in Delftia sp.: monomer (1 * 47000, SDS-PAGE) [Chen 2017]
Molecular weight in Delftia sp.: 47000 Da (gel filtration) [Chen 2017]
pH optimum in Delftia sp.: 6 (aldol addition) [Chen 2017]; 8 (retro-aldol addition) [Chen 2017]
pH range in Delftia sp.: 5-10 (pH 5.0: about 55% of maximal activity, pH 10.0: about 45% of maximal activity, aldol addition) [Chen 2017]; 6-9.5 (pH 6.0: about 65% of maximal activity, pH 9.5: about 75% of maximal activity, retro-aldol addition) [Chen 2017]
Temperature optimum in Delftia sp.: 25 °C (assay at) [Chen 2017]; 50-60 °C (aldol addition) [Chen 2017]
pH stability in Delftia sp.: 6 (after being incubated at various pH values for 12 h, the enzyme retains the highest activity at pH 6.0 for both retro-aldol and aldol addition reactions) [Chen 2017]
Thermal stability in Delftia sp.: existence of the metal ions (Mn2+) enhances the thermal stability of the enzyme [Chen 2017]; 25-60 °C (the enzyme retains about 70% activity from 25°C to 60°C after it is heated for 30 min) [Chen 2017]; 70 °C (30 min, 50% loss of activity) [Chen 2017]; 80 °C (30 min, 70% loss of activity) [Chen 2017]
Stability in Delftia sp.: existence of the metal ions (Mn2+) enhances the stability of the enzyme [Chen 2017]
Storage in Delftia sp.: -80°C, recombinant His-tagged enzyme remains stable for 6 months [Chen 2017]
Cloning in Delftia sp.: expressed in Escherichia coli BL21 (DE3) [Chen 2017]
Application in Delftia sp.: synthesis (the enzyme might be a promising biocatalyst for producing chiral aromatic beta-hydroxy-alpha-amino acids) [Chen 2017]

Protein in Chlamydomonas reinhardtii: A0A1C9ZZ39 [Hirato 2017a, Hirato 2017b]
Substrates and products in Chlamydomonas reinhardtii: D-threonine <=> glycine + acetaldehyde [Hirato 2017a, Hirato 2017b]; glycine + acetaldehyde <=> D-threonine [Hirato 2017a]; D-allo-threonine <=> glycine + acetaldehyde [Hirato 2017b]; D-threo-phenylserine <=> benzaldehyde + glycine [Hirato 2017b]; glycine + acetaldehyde <=> D-allothreonine (the enzyme catalyzes the synthesis of D- and D-allothreonine from a mixture of glycine and acetaldehyde. The diastereomer excess of D-threonine is 18%) [Hirato 2017b]; glycine + acetaldehyde <=> D-threonine (the enzyme catalyzes the synthesis of D- and D-allothreonine from a mixture of glycine and acetaldehyde. The diastereomer excess of D-threonine is 18%) [Hirato 2017b]
Cofactors in Chlamydomonas reinhardtii: pyridoxal 5'-phosphate (pyridoxal 5'-phosphate-dependent enzyme) [Hirato 2017b]
Activators (+) in Chlamydomonas reinhardtii: 8-hydroxyquinoline (1 mM, 5% activation) [Hirato 2017b]
Inhibitors (-) in Chlamydomonas reinhardtii: CaCl2 (0.1 mM, 87% inhibition) [Hirato 2017b]; CoCl2 (0.1 mM, 12% inhibition) [Hirato 2017b]; CuCl2 (0.1 mM, complete inhibition) [Hirato 2017b]; EDTA (1 mM, complete inhibition) [Hirato 2017b]; hydroxylamine (1 mM, 95% inhibition) [Hirato 2017b]; iodoacetate (1 mM, 11% inhibition) [Hirato 2017b]; MgCl2 (0.1 mM, 24% inhibition) [Hirato 2017b]; NiCl2 (0.1 mM, 16 % inhibition) [Hirato 2017b]; p-chloromercuribenzoate (1 mM, 7% inhibition) [Hirato 2017b]; Sodium cyanide (1 mM, 87% inhibition) [Hirato 2017b]; ZnCl2 (0.1 mM, complete inhibition) [Hirato 2017b]
KM in Chlamydomonas reinhardtii: 0.31 mM for D-threonine (pH 8.1, 50°C) [Hirato 2017b]; 0.81 mM for D-threo-phenylserine (pH 8.1, 50°C) [Hirato 2017b]; 2.4 mM for D-allo-threonine (pH 8.1, 50°C) [Hirato 2017b]
kcat in Chlamydomonas reinhardtii: 4.2 s-1 for D-threonine (pH 8.1, 50°C) [Hirato 2017b]; 25 s-1 for D-allo-threonine (pH 8.1, 50°C) [Hirato 2017b]; 280 s-1 for D-threo-phenylserine (pH 8.1, 50°C) [Hirato 2017b]
kcat/KM in Chlamydomonas reinhardtii: 11 mM-1 s-1 for D-allo-threonine (pH 8.1, 50°C) [Hirato 2017b]; 13 mM-1 s-1 for D-threonine (pH 8.1, 50°C) [Hirato 2017b]; 350 mM-1 s-1 for D-threo-phenylserine (pH 8.1, 50°C) [Hirato 2017b]
Specific activity in Chlamydomonas reinhardtii: 7.05 µmol/min/mg (pH 8.1, 50°C) [Hirato 2017b]
pH optimum in Chlamydomonas reinhardtii: 8.4 (cleavage of D-threonine, in 0.1 M HEPES-NaOH buffer) [Hirato 2017b]
Temperature optimum in Chlamydomonas reinhardtii: 70 °C (cleavage of D-threonine) [Hirato 2017b]
Thermal stability in Chlamydomonas reinhardtii: 50 °C (1 h, 90% of residual activity) [Hirato 2017b]
Crystal structure in Chlamydomonas reinhardtii: hanging-drop vapour-diffusion method at 22°C. Analysis of the diffraction pattern shows that the crystal belongs to space group P1, with unit-cell parameters a = 64.79, b = 74.10, c = 89.94 A , alpha = 77.07, beta = 69.34, gamma = 71.93. The asymmetric unit contains four molecules of CrDTA [Hirato 2017a]
Cloning in Chlamydomonas reinhardtii: overexpression in Escherichia coli [Hirato 2017a]; overexpressed in recombinant Escherichia coli BL21 (DE3) cells [Hirato 2017b]
Application in Chlamydomonas reinhardtii: synthesis (the enzyme is a powerful tool for the stereospecific synthesis of various beta-hydroxy amino acids in synthetic organic chemistry) [Hirato 2017b]
Names used in Chlamydomonas reinhardtii: CrDTA [Hirato 2017a]

Protein in Xanthomonas oryzae: studied in [Kimura 1997]
Substrates and products in Xanthomonas oryzae: D-allo-threonine <=> glycine + acetaldehyde [Kimura 1997]; D-threonine <=> glycine + acetaldehyde [Kimura 1997]; glycine + (4R)-2,2-dimethyl-1,3-dioxolane-4-carbaldehyde <=> (2R,3R)-2-amino-3-[(4R)-2,2-dimethyl-1,3-dioxolan-4-yl]-3-hydroxypropanoic acid + (2R,3S)-2-amino-3-[(4R)-2,2-dimethyl-1,3-dioxolan-4-yl]-3-hydroxypropanoic acid [Kimura 1997]; glycine + (4S)-2,2-dimethyl-1,3-dioxolane-4-carbaldehyde -> (2R,3R)-2-amino-3-[(4S)-2,2-dimethyl-1,3-dioxolan-4-yl]-3-hydroxypropanoic acid + (2R,3S)-2-amino-3-[(4S)-2,2-dimethyl-1,3-dioxolan-4-yl]-3-hydroxypropanoic acid [Kimura 1997]; glycine + 2-methylpropanal <=> (2R,3S)-2-amino-3-hydroxy-4-methylpentanoic acid + (2R,3R)-2-amino-3-hydroxy-4-methylpentanoic acid [Kimura 1997]; glycine + 2-nitrobenzaldehyde <=> (2R,3S)-2-amino-3-hydroxy-3-(2-nitrophenyl)propanoic acid + (2R,3R)-2-amino-3-hydroxy-3-(2-nitrophenyl)propanoic acid [Kimura 1997]; glycine + 3-hydroxybenzaldehyde <=> (2R,3S)-2-amino-3-hydroxy-3-(3-hydroxyphenyl)propanoic acid + (2R,3R)-2-amino-3-hydroxy-3-(3-nitrophenyl)propanoic acid [Kimura 1997]; glycine + 4-fluoro-3-nitrobenzaldehyde <=> (2R,3S)-2-amino-3-(4-fluoro-3-nitrophenyl)-3-hydroxypropanoic acid + (2R,3R)-2-amino-3-(4-fluoro-3-nitrophenyl)-3-hydroxypropanoic acid [Kimura 1997]; glycine + 4-methylbenzaldehyde <=> (2R,3S)-2-amino-3-hydroxy-3-(4-methylphenyl)propanoic acid + (2R,3R)-2-amino-3-hydroxy-3-(4-nitrophenyl)propanoic acid [Kimura 1997]; glycine + 4-nitrobenzaldehyde <=> (2R,3S)-2-amino-3-hydroxy-3-(4-nitrophenyl)propanoic acid + (2R,3R)-2-amino-3-hydroxy-3-(4-nitrophenyl)propanoic acid [Kimura 1997]; glycine + acetaldehyde <=> D-threonine + D-allo-threonine [Kimura 1997]; glycine + benzaldehyde <=> (2R,3S)-2-amino-3-hydroxy-3-phenylpropanoic acid + (2R,3R)-2-amino-3-hydroxy-3-phenylpropanoic acid [Kimura 1997]; glycine + butyraldehyde <=> (2R,3S)-2-amino-3-hydroxyhexanoic acid + (2R,3R)-2-amino-3-hydroxyhexanoic acid [Kimura 1997]; glycine + hexanaldehyde <=> (2R,3R)-2-amino-3-hydroxyoctanoic acid + (2R,3S)-2-amino-3-hydroxyoctanoic acid [Kimura 1997]; glycine + octanaldehyde <=> (2R,3R)-2-amino-3-hydroxydecanoic acid + (2R,3S)-2-amino-3-hydroxydecanoic acid [Kimura 1997]; glycine + phenylacetaldehyde <=> (2R,3S)-2-amino-3-hydroxy-4-phenylbutanoic acid + (2R,3R)-2-amino-3-hydroxy-4-phenylbutanoic acid [Kimura 1997]; no activity with but-2-enal, 4-hydroxybenzaldehyde [Kimura 1997]
Cofactors in Xanthomonas oryzae: pyridoxal 5'-phosphate (required to activate glycine) [Kimura 1997]
Metals and ions in Xanthomonas oryzae: Mg2+ (required) [Kimura 1997]
Inhibitors (-) in Xanthomonas oryzae: acetonitrile (inactivates) [Kimura 1997]; dimethylformamide (inactivates) [Kimura 1997]
KM in Xanthomonas oryzae: 0.94 mM for D-threonine [Kimura 1997]; 0.99 mM for D-allo-threonine [Kimura 1997]
pH optimum in Xanthomonas oryzae: 7.5 (aldol addition) [Kimura 1997]; 8 (cleavage reaction) [Kimura 1997]
Temperature optimum in Xanthomonas oryzae: 37 °C [Kimura 1997]
Cloning in Xanthomonas oryzae: overexpression in Escherichia coli [Kimura 1997]
Purification in Xanthomonas oryzae: recombinant [Kimura 1997]
Names used in Xanthomonas oryzae: DTA [Kimura 1997]

References:
[Liu 1999] Liu, J.Q.; Odani, M.; Dairi, T.; Itoh, N.; Shimizu, S.; Yamada, H. A new route to L-threo-3-[4-(methylthio)phenylserine], a key intermediate for the synthesis of antibiotics: recombinant low-specificity D-threonine aldolase-catalyzed stereospecific resolution (1999), Appl. Microbiol. Biotechnol., 51, 586-591.
[Liu 2000a] Liu, J.Q.; Odani, M.; Yasuoka, T.; Dairi, T.; Itoh, N.; Kataoka, M.; Shimizu, S.; Yamada, H. Gene cloning and overproduction of low-specificity D-threonine aldolase from Alcaligenes xylosoxidans and its application for production of a key intermediate for parkinsonism drug (2000), Appl. Microbiol. Biotechnol., 54, 44-51.
[Paiardini 2003] Paiardini, A.; Contestabile, R.; D'Aguanno, S.; Pascarella, S.; Bossa, F. Threonine aldolase and alanine racemase: novel examples of convergent evolution in the superfamily of vitamin B6-dependent enzymes (2003), Biochim. Biophys. Acta, 1647, 214-219.
[Liu 2000b] Liu, J.Q.; Dairi, T.; Itoh, N.; Kataoka, M.; Shimizu, S.; Yamada, H. Diversity of microbial threonine aldolases and their application (2000), J. Mol. Catal. B, 10, 107-115.
[Kataoka 1997] Kataoka, M.; Ikemi, M.; Morikawa, T.; Miyoshi, T.; Nishi, K.I.; Wada, M.; Yamada, H.; Shimizu, S. Isolation and characterization of D-threonine aldolase, a pyridoxal-5'-phosphate-dependent enzyme from Arthrobacter sp. DK-38 (1997), Eur. J. Biochem., 248, 385-393.
[Kimura 1997] Kimura, T.; Vassilev, V.P.; Shen, G.J.; Wong, C.H. Enzymic synthesis of beta-hydroxy-alpha-amino acids based on recombinant D- and L-threonine aldolases (1997), J. Am. Chem. Soc., 119, 11734-11742.
[Liu 1998] Liu, J.Q.; Dairi, T.; Itoh, N.; Kataoka, M.; Shimizu, S.; Yamada, H. A novel metal-activated pyridoxal enzyme with a unique primary structure, low specificity D-threonine aldolase from Arthrobacter sp. strain DK-38. Molecular cloning and cofactor characterization (1998), J. Biol. Chem., 273, 16678-16685.
[Steinreiber 2006] Steinreiber, J.; Fesko, K.; Reisinger, C.; Schuermann, M.; van Assema, F.; Wolberg, M.; Mink, D.; Griengl, H. Threonine aldolases-an emerging tool for organic synthesis (2006), Tetrahedron, 63, 918-926.
[Hirato 2017a] Hirato, Y.; Goto, M.; Tokuhisa, M.; Tanigawa, M.; Nishimura, K. Crystallization and X-ray analysis of D-threonine aldolase from Chlamydomonas reinhardtii (2017), Acta Crystallogr. Sect. F, 73, 86-89 .
[Chen 2017] Chen, Q.; Chen, X.; Cui, Y.; Ren, J.; Lu, W.; Feng, J.; Wu, Q.; Zhu, D. A new D-threonine aldolase as a promising biocatalyst for highly stereoselective preparation of chiral aromatic beta-hydroxy-alpha-amino acids (2017), Catal. Sci. Technol., 7, 5964-5973 .
[Goldberg 2015] Goldberg, S.; Goswami, A.; Guo, Z.; Chan, Y.; Lo, E.; Lee, A.; Truc, V.; Natalie, K.; Hang, C.; Rossano, L.; Schmidt, M. Preparation of beta-hydroxy-alpha-amino acid using recombinant beta-threonine aldolase (2015), Org. Process Res. Dev., 19, 1308-1316 .
[Hirato 2017b] Hirato, Y.; Tokuhisa, M.; Tanigawa, M.; Ashida, H.; Tanaka, H.; Nishimura, K. Cloning and characterization of D-threonine aldolase from the green alga Chlamydomonas reinhardtii (2017), Phytochemistry, 135, 18-23 .
[Uhl 2015] Uhl, M.K.; Oberdorfer, G.; Steinkellner, G.; Riegler-Berket, L.; Mink, D.; van Assema, F.; Schuermann, M.; Gruber, K. The crystal structure of D-threonine aldolase from Alcaligenes xylosoxidans provides insight into a metal ion assisted PLP-dependent mechanism (2015), PLoS ONE, 10, e0124056 .